NMBR (Homo sapiens): relations recorded in Comparative Toxicogenomics Database
Pathway Commons computed the links between genes from records about chemicals. Many just mean that two genes share a chemical or a treatment in the cited papers.

NMBR has its expression controlled by HIF1A.
NMBR has its state changed by CXCL8 [PMID 25435355, 28238931]; HSPA1A [PMID 25435355, 31730894].
NMBR is affected by CGP 52608 [PMID 28238834]; L-mimosine [PMID 24349381]; Resveratrol [PMID 23557933]; S-(1,2-dichlorovinyl)-L-cysteine [PMID 35811015]; benzo[a]pyrene [PMID 25435355, 27901495]; butanal [PMID 30002397]; cadmium dichloride [PMID 12160620]; caffeine [PMID 35688186]; dioxygen [PMID 24349381]; doxorubicin [PMID 16404146]; fonofos [PMID 22847954]; heptanal [PMID 30002397]; hexamethylene diisocyanate [PMID 25445006]; hexanal [PMID 30002397]; hydrogen peroxide [PMID 12419474]; lificiguat [PMID 24349381]; lipopolysaccharide [PMID 35811015]; nonanal [PMID 30002397]; octanal [PMID 30002397]; parathion [PMID 22847954]; pentanal [PMID 30002397]; propanal [PMID 30002397]; sodium arsenite [PMID 12760830]; terbufos [PMID 22847954].
NMBR is in a complex with HIF1A; RORA.